Organism: Acinetobacter baumannii (strain AB307-0294)

Sub-pathway: pyridoxine 5'-phosphate from D-erythrose 4-phosphate
Step 2 of 5: Erythronate-4-phosphate dehydrogenase, gene pdxB (ABBFA_000839), UniProt B7GY62, EC 1.1.1.290
  4-phospho-D-erythronate + NAD(+) = (R)-3-hydroxy-2-oxo-4-phosphooxybutanoate + NADH + H(+) [RHEA:18829]
  Location: Cytoplasm
  Function: Catalyzes the oxidation of erythronate-4-phosphate to 3-hydroxy-2-oxo-4-phosphonooxybutanoate.
  Evidence for the pathway: by sequence model
Step 3 of 5: Phosphoserine aminotransferase, gene serC (ABBFA_000864), UniProt B7GY87, EC 2.6.1.52
  O-phospho-L-serine + 2-oxoglutarate = 3-phosphooxypyruvate + L-glutamate [RHEA:14329]
  4-(phosphooxy)-L-threonine + 2-oxoglutarate = (R)-3-hydroxy-2-oxo-4-phosphooxybutanoate + L-glutamate [RHEA:16573]
  Cofactors: pyridoxal 5'-phosphate
  Location: Cytoplasm
  Function: Catalyzes the reversible conversion of 3-phosphohydroxypyruvate to phosphoserine and of 3-hydroxy-2-oxo-4-phosphonooxybutanoate to phosphohydroxythreonine.
  Evidence for the pathway: by sequence model

Pathway: pyridoxine 5'-phosphate biosynthesis (cofactor biosynthesis) in Acinetobacter baumannii (strain AB307-0294).
